Relations of Homo sapiens AGPAT1 in PathBank, through Pathway Commons
Pathway Commons derived these pairs by rule from the database's reactions. Any PMIDs belong to those reactions, and may not test the pair.

AGPAT1 catalyses a step that follows the step catalysed by ACSL1; CPT1A; CPT2.
AGPAT1 catalyses a step that precedes the step catalysed by ACLY [PMID 838734, 1371749, 2295639, 9212163, 9461603, 15367102 and 15 more]; ACSL1 [PMID 838734, 1531127, 9212163, 9461603, 10548543, 15292367 and 11 more]; ALDH6A1 [PMID 838734, 1527093, 10947204]; CPT1A [PMID 44, 838734, 3955080, 7551818, 7977144, 8214594 and 30 more]; CPT2 [PMID 44, 838734, 1528846, 3955080, 7551818, 7977144 and 30 more]; HIBCH.